Caption: Schema of proposed clodronate signaling pathway. Proposed clodronate signaling pathway. Pharmacological inhibitors used to block discrete elements of the signaling pathway (irrespective of their effect) are shown.
Paper: Clodronate exerts an anabolic effect on articular chondrocytes mediated through the purinergic receptor pathway. R.G. Rosa, et al. Osteoarthritis Cartilage. ;22(9):1327-1336. PMC5452978, F5
Pathway figure: Schema of proposed clodronate signaling pathway
